Left side:
- 1-hexadecanoyl-2-(5Z,8Z,11Z,14Z-eicosatetraenoyl)-sn-glycerol [1-palmitoyl-2-arachidonoyl-sn-glycerol]: CHEBI:77096; formula C39H68O5, charge 0; SMILES CCCCC/C=C\C/C=C\C/C=C\C/C=C\CCCC(=O)O[C@@H](CO)COC(=O)CCCCCCCCCCCCCCC
- ATP [ATP(4−)]: CHEBI:30616; formula C10H12N5O13P3, charge -4; SMILES Nc1ncnc2c1ncn2[C@@H]1O[C@H](COP(=O)([O-])OP(=O)([O-])OP(=O)([O-])[O-])[C@@H](O)[C@H]1O
Right side:
- 1-hexadecanoyl-2-(5Z,8Z,11Z,14Z-eicosatetraenoyl)-sn-glycero-3-phosphate [1-hexadecanoyl-2-(5Z,8Z,11Z,14Z-eicosatetraenoyl)-sn-glycero-3-phosphate(2−)]: CHEBI:72864; formula C39H67O8P, charge -2; SMILES CCCCC/C=C\C/C=C\C/C=C\C/C=C\CCCC(=O)O[C@H](COC(=O)CCCCCCCCCCCCCCC)COP(=O)([O-])[O-]
- ADP [ADP(3−)]: CHEBI:456216; formula C10H12N5O10P2, charge -3; SMILES Nc1ncnc2c1ncn2[C@@H]1O[C@H](COP(=O)([O-])OP(=O)([O-])[O-])[C@@H](O)[C@H]1O
- H(+) [hydron]: CHEBI:15378; formula H, charge 1; SMILES [H+]
Reaction SMILES (left to right): CCCCC/C=C\C/C=C\C/C=C\C/C=C\CCCC(=O)O[C@@H](CO)COC(=O)CCCCCCCCCCCCCCC.NC1=NC=NC2=C1N=CN2[C@@H]1O[C@H](COP(=O)([O-])OP(=O)([O-])OP(=O)([O-])[O-])[C@@H](O)[C@H]1O>>CCCCC/C=C\C/C=C\C/C=C\C/C=C\CCCC(=O)O[C@H](COC(=O)CCCCCCCCCCCCCCC)COP(=O)([O-])[O-].NC1=NC=NC2=C1N=CN2[C@@H]1O[C@H](COP(=O)([O-])OP(=O)([O-])[O-])[C@@H](O)[C@H]1O.[H+]
Status: approved, chemically balanced.

Enzymes curated in Swiss-Prot (5 proteins, 3 organisms):
- Homo sapiens (Human): DGKE, Diacylglycerol kinase epsilon (P52429; physiological direction left-to-right; experimental; PMID:19744926); DGKZ, Diacylglycerol kinase zeta (Q13574; physiological direction left-to-right; experimental; PMID:19744926)
- Mus musculus (Mouse): Dgkz, Diacylglycerol kinase zeta (Q80UP3; physiological direction left-to-right; by similarity); Dgke, Diacylglycerol kinase epsilon (Q9R1C6; physiological direction left-to-right; by similarity)
- Rattus norvegicus (Rat): Dgkz, Diacylglycerol kinase zeta (O08560; physiological direction left-to-right; by similarity)

Literature: PMID:19744926

These participants make up RHEA:40335: 1-hexadecanoyl-2-(5Z,8Z,11Z,14Z-eicosatetraenoyl)-sn-glycerol + ATP = 1-hexadecanoyl-2-(5Z,8Z,11Z,14Z-eicosatetraenoyl)-sn-glycero-3-phosphate + ADP + H(+)
Gene Ontology function: GO:0004143 ATP-dependent diacylglycerol kinase activity
Specific form of: a 1,2-diacyl-sn-glycerol + ATP = a 1,2-diacyl-sn-glycero-3-phosphate + ADP + H(+) (RHEA:10272)
